SOX1 (SRY (sex determining region Y)-box 1)
Signalling relations curated in SPIKE. Organism: Homo sapiens.

Member of: SOX (family)